SEC31A (SEC31 homolog A (S. cerevisiae))
Signalling relations curated in SPIKE. Organism: Homo sapiens.

Upstream: ATR regulates (effect not stated) SEC31A by phosphorylation. QIN [Mu 2007, PMID 17478428]
Interacts with: GAPDH (IP) [PMID 16713569]; SEC13 [PMID 18692470]; APC (Y2H) [PMID 20936779]; ALG2 [PMID 17196169]